Organism: Magnetococcus marinus (strain ATCC BAA-1437 / JCM 17883 / MC-1)

Sub-pathway: 3-deoxy-D-manno-octulosonate from D-ribulose 5-phosphate
Step 2 of 3: 2-dehydro-3-deoxyphosphooctonate aldolase, gene kdsA (Mmc1_1558), UniProt A0L7X4, EC 2.5.1.55
  D-arabinose 5-phosphate + phosphoenolpyruvate + H2O = 3-deoxy-alpha-D-manno-2-octulosonate-8-phosphate + phosphate [RHEA:14053]
  Location: Cytoplasm
  Evidence for the pathway: by sequence model

Pathway: 3-deoxy-D-manno-octulosonate biosynthesis (carbohydrate biosynthesis) in Magnetococcus marinus (strain ATCC BAA-1437 / JCM 17883 / MC-1).
